Schematic illustrating the concepts of immunogenic cell death (ICD) and spleen-mediated reinforcement of the cancer immunity cycle through a combination nanocarrier strategy, as outlined in Figure
Reprogramming Immunosuppressive
Niches and the Cancer
Immunity Cycle in Pancreatic Cancer with Neoantigen mRNA Plus Immune
Adjuvant Nanocarrier Strategies. André E. Nel, et al. ACS Nano. 2025 Nov 22;19(48). PMC12874651, F5

Schematic illustrating the concepts of immunogenic cell death (ICD) and spleen-mediated reinforcement of the cancer immunity cycle through a combination nanocarrier strategy, as outlined in Figure . (Left) Endogenous vaccination is achieved with the irinotecan-loaded silicasome platform, which induces endoplasmic reticulum stress and ICD at the primary tumor site. This programmed death pathway promotes the exposure and release of immunogenic signals, including calreticulin (CRT) and damage-associated molecular patterns (DAMPs) such as HMGB1 and ATP. These mediators facilitate tumor antigen uptake, activate antigen-presenting cells (APCs), and prime cytotoxic T lymphocytes (CTLs). (Right) Exogenous vaccination employs a spleen-targeting cationic LNP codelivering KRASG12D mRNA and the TLR7/8 agonist, 3M-052. Spleen selectivity is conferred by inclusion of the pH-sensitive cationic lipid DODAP in combination with the helper lipid DOPE. Upon systemic administration, these particles acquire an organ-selective protein corona, undergo endocytosis by splenic APCs, and activate TLR7/8 signaling. Subsequent endosomal escape allows translation of KRASG12D mRNA into antigenic peptides, which are processed via the MHC I pathway and presented to CTLs, thereby reinforcing tumor-specific adaptive immunity. Figures adapted with permission from ref under a Creative Commons CC BY 4.0 license. Copyright 2025 The Authors

Text mining of the figure suggests these Homo sapiens genes: APCS, HMGB1, TLR7, TLR8, MYD88, APC
Text mining of the figure suggests these Mus musculus genes: Apcs, Hmgb1, Tlr7, Tlr8, Myd88, Apc
